RHEA:69987: (22S,24R)-22-hydroxy-5alpha-ergostan-3-one + NADP(+) = (22S)-22-hydroxycampest-4-en-3-one + NADPH + H(+)

Left side:
- (22S,24R)-22-hydroxy-5alpha-ergostan-3-one [(5α,22S,24R)-22-hydroxyergostan-3-one]: CHEBI:59411; formula C28H48O2, charge 0; SMILES CC(C)[C@H](C)C[C@H](O)[C@@H](C)[C@H]1CC[C@H]2[C@@H]3CC[C@H]4CC(=O)CC[C@]4(C)[C@H]3CC[C@]12C
- NADP(+) [NADP(3−)]: CHEBI:58349; formula C21H25N7O17P3, charge -3; SMILES NC(=O)c1ccc[n+]([C@@H]2O[C@H](COP(=O)([O-])OP(=O)([O-])OC[C@H]3O[C@@H](n4cnc5c(N)ncnc54)[C@H](OP(=O)([O-])[O-])[C@@H]3O)[C@@H](O)[C@H]2O)c1
Right side:
- (22S)-22-hydroxycampest-4-en-3-one: CHEBI:72330; formula C28H46O2, charge 0; SMILES CC(C)[C@H](C)C[C@H](O)[C@@H](C)[C@H]1CC[C@H]2[C@@H]3CCC4=CC(=O)CC[C@]4(C)[C@H]3CC[C@]12C
- NADPH [NADPH(4−)]: CHEBI:57783; formula C21H26N7O17P3, charge -4; SMILES NC(=O)C1=CN([C@@H]2O[C@H](COP(=O)([O-])OP(=O)([O-])OC[C@H]3O[C@@H](n4cnc5c(N)ncnc54)[C@H](OP(=O)([O-])[O-])[C@@H]3O)[C@@H](O)[C@H]2O)C=CC1
- H(+) [hydron]: CHEBI:15378; formula H, charge 1; SMILES [H+]
Reaction SMILES (left to right): [H][C@@]12CC[C@]3([H])[C@]([H])(CC[C@@]4(C)[C@@]3([H])CC[C@]4([H])[C@H](C)[C@@H](O)C[C@@H](C)C(C)C)[C@@]1(C)CCC(=O)C2.NC(=O)C1=CC=C[N+]([C@@H]2O[C@H](COP(=O)([O-])OP(=O)([O-])OC[C@H]3O[C@@H](N4C=NC5=C4N=CN=C5N)[C@H](OP(=O)([O-])[O-])[C@@H]3O)[C@@H](O)[C@H]2O)=C1>>[H][C@@]12CC/C3=C/C(=O)CC[C@]3(C)[C@@]1([H])CC[C@@]1(C)[C@@]2([H])CC[C@]1([H])[C@H](C)[C@@H](O)C[C@@H](C)C(C)C.NC(=O)C1=CN([C@@H]2O[C@H](COP(=O)([O-])OP(=O)([O-])OC[C@H]3O[C@@H](N4C=NC5=C4N=CN=C5N)[C@H](OP(=O)([O-])[O-])[C@@H]3O)[C@@H](O)[C@H]2O)C=CC1.[H+]
Status: approved, chemically balanced.
Gene Ontology function: GO:0047751 3-oxo-5-alpha-steroid 4-dehydrogenase (NADP+) activity
Cross-references: MetaCyc RXN-4229; KEGG R07447
Specific form of: a 3-oxo-5alpha-steroid + NADP(+) = a 3-oxo-Delta(4)-steroid + NADPH + H(+) (RHEA:54384)

Enzymes curated in Swiss-Prot (2 proteins, 2 organisms):
- Arabidopsis thaliana (Mouse-ear cress): DET2, Steroid 5-alpha-reductase DET2 (Q38944; physiological direction right-to-left; experimental; PMID:22822057)
- Brachypodium distachyon (Purple false brome) (Trachynia distachya): DET2, Protein DEETIOLATED 2 (I1HTF7; physiological direction right-to-left; experimental; PMID:32146811)

Literature: PMID:22822057
